Pathway: betaine biosynthesis via choline pathway
Organism: Rhizobium leguminosarum bv. trifolii (strain WSM2304)

Class: Amine and polyamine biosynthesis

Sub-pathway: betaine aldehyde from choline (cytochrome c reductase route)
Step 1 of 1: Oxygen-dependent choline dehydrogenase, gene betA (Rleg2_0776), UniProt B5ZUG2, EC 1.1.99.1, 1.2.1.8
  choline + A = betaine aldehyde + AH2 [RHEA:17433]
  betaine aldehyde + NAD(+) + H2O = glycine betaine + NADH + 2 H(+) [RHEA:15305]
  Cofactors: FAD
  Function: Involved in the biosynthesis of the osmoprotectant glycine betaine. Catalyzes the oxidation of choline to betaine aldehyde and betaine aldehyde to glycine betaine at the same rate.
  Evidence for the pathway: by sequence model

Sub-pathway: betaine from betaine aldehyde
Step 1 of 1: Betaine aldehyde dehydrogenase, gene betB (Rleg2_0777), UniProt B5ZUG3, EC 1.2.1.8
  betaine aldehyde + NAD(+) + H2O => glycine betaine + NADH + 2 H(+) [RHEA:15305]
  Cofactors: K(+)
  Evidence for the pathway: by sequence model
